Tricarboxylic acid cycle in Vibrio campbellii (strain ATCC BAA-1116)

Class: Carbohydrate metabolism

Sub-pathway: succinate from succinyl-CoA (ligase route)
Step 1 of 1: Succinate--CoA ligase [ADP-forming] subunit beta, gene sucC (VIBHAR_01357), UniProt A7N158, EC 6.2.1.5
  succinyl-CoA + ADP + phosphate => succinate + ATP + CoA [RHEA:17661]
  succinyl-CoA + GDP + phosphate => GTP + succinate + CoA [RHEA:22120]
  Cofactors: Mg(2+)
  Function: Succinyl-CoA synthetase functions in the citric acid cycle (TCA), coupling the hydrolysis of succinyl-CoA to the synthesis of either ATP or GTP and thus represents the only step of substrate-level phosphorylation in the TCA. The beta subunit provides nucleotide specificity of the enzyme and binds the substrate succinate, while the binding sites for coenzyme A and phosphate are found in the alpha subunit.
  Evidence for the pathway: by sequence model
